The lncDILC‐miR‐6071‐ZNF395 pathway in the regulation of NF‐CAF conversion
lncDILC Downregulation in Liver Cancer‐Associated Fibroblasts Drives Pro‐Invasive Conversion via a miR‐6071‐ZNF395 Axis. Yawen Li, et al. Cancer Sci. 2026 Jan;117(1). PMC12775580, F6

Schematic of the lncDILC‐miR‐6071‐ZNF395 pathway in the regulation of NF‐CAF conversion. In liver CAFs, downregulation of lncDILC releases its binding effect with miR‐6071, thus to facilitate the inhibitory effect of miR‐6071 on the expression of ZNF395. The decrease in ZNF395 leads to transcriptional disinhibition of proinvasive cytokines like IL‐6, LIF, CXCL12 and TGF‐β, and finally promotes the NF‐CAF conversion

Automatic matches of the figure's words to Homo sapiens gene names (unchecked): MIR6071, ZNF395, LIF, CXCL12
